Dpp10 (MGI:MGI:2442409)
Organism: Mus musculus
Type: Gene Ontology causal activity model

Annotated activities:
- Dpp10 has not dipeptidyl-peptidase activity [GO_REF:0000008]
Other statements:
- Dpp10 (located in membrane) [GO_REF:0000008]